Pathway crosstalk among differentially expressed genes-enriched pathways
Hub genes and key pathways of non-small lung cancer identified using bioinformatics. Qing Tang, et al. Oncol Lett. 2018 Aug;16(2):2344-2354. PMC6036325, Figure 4

Pathway crosstalk among differentially expressed genes-enriched pathways. AGE-RAGE, advanced glycation endproducts-receptor for AGE; ECM, extracellular matrix; p53, tumor protein 53; TNF, tumor necrosis factor.

Text mining of the figure suggests these Homo sapiens genes: TP53, TNF
